Pathway figure: Functions of GAS5, DSCAM-AS1, and Eleanors in the tamoxifen resistance of breast cancer
Paper: Long Noncoding RNAs Involved in the Endocrine Therapy Resistance of Breast Cancer. Toshihiko Takeiwa, et al. Cancers (Basel). 2020 Jun;12(6):1424. PMC7353012, F4
Automatic matches of the figure's words to Homo sapiens gene names (unchecked): GAS5, DSCAM-AS1, ESR1, PTEN, EPS8
Automatic matches of the figure's words to Mus musculus gene names (unchecked): Gas5, Esr1, Pten, Eps8

Caption: Schematic representation of the functions of GAS5, DSCAM-AS1, and Eleanors in the tamoxifen resistance of breast cancer. GAS5 sponges miR-222 and upregulates PTEN expression to enhance tamoxifen resistance. DSCAM-AS1 also sponges miR-137 to increase EPS8, which contributes to tamoxifen resistance. On the other hand, Eleanors promotes tamoxifen resistance by upregulating ESR1 expression. GAS5: growth-arrest specific 5; DSCAM-AS1: Down syndrome cell adhesion molecule antisense RNA 1; Eleanors: ESR1 locus enhancing and activating noncoding RNAs; PTEN: phosphatase and tensin homolog; EPS8: epidermal growth factor receptor pathway substrate 8.
